Bacterial tryptophan dimer biosynthetic pathways that diverge from a common tryptophan dimer intermediate (highlighted in green)
Characterization of an environmental DNA derived gene cluster that encodes for the bisindolylmaleimide methylarcyriarubin. Fang-Yuan Chang, et al. Chembiochem. ;15(6):815-821. PMC4028703, S5

Bacterial tryptophan dimer biosynthetic pathways that diverge from a common tryptophan dimer intermediate (highlighted in green). Bisindolylmaleimide pathway was found to also branch out via oxidation by MarC (highlighted in blue).

Automatic matches of the figure's words to Homo sapiens gene names (unchecked): CCL7
